HNRNPA3: pathway-derived functional interactions
Reactome functional interaction network. Organism: Homo sapiens.

- HNRNPA3 acts on [catalysis, same complex, shared input] ACIN1, AQR, BCAS2, BUD13, BUD31, C9ORF78, CACTIN, CASC3, CCAR1, CCDC12, CDC40, CDC5L, CHERP, CRNKL1, CTNNBL1, CWC15, CWC22, CWC25, CWC27, DDX41, DDX42, DDX46, DHX16, DHX35, DHX38, DHX8, DNAJC8, EIF4A3, FAM32A, FAM50A, GPATCH1, GPKOW, HSPA8, ISY1, LENG1, MAGOH, MAGOHB, MFAP1, NKAP, NSRP1, PHF5A, PLRG1, PNN, PPIE, PPIG, PPIL1, PPIL2, PPIL3, PPIL4, PPP1R8, PPWD1, PRCC, PRKRIP1, PRPF18, PRPF19, PRPF38A, PUF60, RBM17, RBM22, RBM5, RBM8A, RBMX2, RNF113A, RNPS1, SAP18, SDE2, SF3A1, SF3A2, SF3A3, SF3B1, SF3B2, SF3B3, SF3B4, SF3B5, SF3B6, SLU7, SMNDC1, SNIP1, SNRPA1, SNRPB2, SNRPN, SNW1, STEEP1, SYF2, TCERG1, U2SURP, UBL5, UPF3B, WBP4, WDR70, XAB2, YJU2, ZMAT2, ZNF830.
- HNRNPA3 acts on [catalysis, shared input] CWF19L2, GCFC2, TFIP11.
- HNRNPA3 acts on and is acted on by [catalysis, same complex, shared input] DHX15, PQBP1, SNRPB, SNRPD1, SNRPD2, SNRPD3, SNRPE, SNRPF, SNRPG, WBP11.
- HNRNPA3 is acted on by [expression control] E2F1, JUND.
- HNRNPA3 is functionally linked, without direction, to [same complex, shared input] ALYREF, DDX23, DDX39B, DDX5, DHX9, EFTUD2, GTF2F1, GTF2F2, HTATSF1, IK, LSM2, LSM3, LSM4, LSM5, LSM6, LSM7, LSM8, LUC7L3, MTREX, NCBP1, NCBP2, POLR2A, POLR2B, POLR2C, POLR2D, POLR2E, POLR2F, POLR2G, POLR2H, POLR2I, POLR2J, POLR2K, POLR2L, PPIH, PRP4K, PRPF3, PRPF31, PRPF4, PRPF40A, PRPF6, PRPF8, RBM25, RBM39, RBM42, RBM7, SART1, SF1, SMU1, SNRNP200, SNRNP27, SNRNP40, SNRNP70, SNRPA, SNRPC, SNU13, SRRM1, SRRM2, SRRT, SUGP1, TXNL4A, U2AF1, U2AF1L4, U2AF2, USP39.
- HNRNPA3 is functionally linked, without direction, to [same complex] CD2BP2, CLP1, CPSF1, CPSF2, CPSF3, CPSF4, CPSF6, CPSF7, CSTF1, CSTF2, CSTF2T, CSTF3, ELAVL1, ELAVL2, FIP1L1, FUS, HNRNPA0, HNRNPA1, HNRNPA2B1, HNRNPC, HNRNPD, HNRNPF, HNRNPH1, HNRNPH2, HNRNPK, HNRNPL, HNRNPM, HNRNPR, HNRNPU, HNRNPUL1, NUDT21, PABPN1, PAPOLA, PCBP1, PCBP2, PCF11, PTBP1, RBMX, SRSF1, SRSF11, SRSF2, SRSF3, SRSF4, SRSF5, SRSF6, SRSF7, SRSF9, SYMPK, WDR33, YBX1.